L-isoleucine biosynthesis in Aspergillus candidus

Class: Amino-acid biosynthesis

Sub-pathway: L-isoleucine from 2-oxobutanoate
Step 1 of 4: Acetolactate synthase catalytic subunit, mitochondrial, gene cfoL, UniProt A0A2I2F2I5, EC 2.2.1.6
  2 pyruvate + H(+) => (2S)-2-acetolactate + CO2 [RHEA:25249]
  2-oxobutanoate + pyruvate + H(+) => (S)-2-ethyl-2-hydroxy-3-oxobutanoate + CO2 [RHEA:27654]
  Cofactors: Mg(2+), thiamine diphosphate
  Location: Mitochondrion
  Evidence for the pathway: by similarity
